Primase-helicase complex

Organism: Escherichia coli K-12
Cofactors: Zinc (II) ion, 6 Magnesium

Subunits
DNA primase (dnaG, UniProt P0ABS5), 3 copies, EC 2.7.7.-. RNA polymerase that catalyzes the synthesis of short RNA molecules used as primers for DNA polymerase during DNA replication.
Replicative DNA helicase (dnaB, UniProt P0ACB0), EC 3.6.4.12. Replication, recombination and repair. Participates in initiation and elongation during chromosome replication; it exhibits DNA-dependent ATPase activity and contains distinct active sites for ATP binding, DNA binding, and interaction with dnaC protein, primase, and other prepriming proteins.

Reactions it takes part in
DNA primase => Primase-helicase complex